Enzyme: tetrachloroethene reductive dehalogenase
EC 1.21.99.5
Class: Oxidoreductases > Catalysing the reaction X-H + Y-H = X-Y > With unknown physiological acceptors
Systematic name: acceptor:trichloroethene oxidoreductase (chlorinating)
Also called: tetrachloroethene reductase

Reaction:
trichloroethene + chloride + acceptor = tetrachloroethene + reduced acceptor

Reactions in KEGG:
Tetrachloroethene + 2 H+ <=> Trichloroethene + Hydrochloric acid (R05499)
Trichloroethene + 2 H+ <=> trans-1,2-Dichloroethene + Hydrochloric acid (R05500)
Trichloroethene + 2 H+ <=> cis-1,2-Dichloroethene + Hydrochloric acid (R05501)
Trichloroethene + Cl- + Acceptor <=> Tetrachloroethene + Reduced acceptor (R05753)

Substrates:
trichloroethene; chloride; acceptor

Products:
tetrachloroethene; reduced acceptor

Pathways:
Chloroalkane and chloroalkene degradation (map00625)
Metabolic pathways (map01100)
Microbial metabolism in diverse environments (map01120)

Comment:
This enzyme allows the common pollutant tetrachloroethene to support bacterial growth and is responsible for disposal of a number of chlorinated hydrocarbons. The reaction occurs in the reverse direction. The enzyme also reduces trichloroethene to dichloroethene. Although the physiological reductant is unknown, the supply of reductant in some organisms involves menaquinol, which is reduced by molecular hydrogen via the action of EC 1.12.5.1, hydrogen:quinone oxidoreductase. The enzyme contains a corrinoid and two iron-sulfur clusters. Methyl viologen can act as electron donor in vitro.

Orthologs:
tetrachloroethene reductive dehalogenase (pceA, K21647)

History:
EC 1.21.99.5 created 2001 as EC 1.97.1.8, transferred 2017 to EC 1.21.99.5

References:
Holliger C Wohlfarth G and Diekert G. Reductive dechlorination in the energy metabolism of anaerobic bacteria. FEMS Microbiol Rev 22:383-398 (1998)
Glod G et al. Corrinoid-mediated reduction of tetrachloroethene, trichloroethene, and trichlorofluoroethene in homogeneous aqueous solution: Reaction kinetics and reaction mechanisms. Environ Sci Technol 31:253-260 (1997)
Neumann A et al. Purification and characterization of tetrachloroethene reductive dehalogenase from Dehalospirillum multivorans. J Biol Chem 271:16515-9 (1996) PMID:8663199
Schumacher W et al. Redox chemistry of cobalamin and iron-sulfur cofactors in the tetrachloroethene reductase of Dehalobacter restrictus. FEBS Lett 409:421-5 (1997) PMID:9224702
Schumacher W and Holliger C. The proton/electron ration of the menaquinone-dependent electron transport from dihydrogen to tetrachloroethene in "Dehalobacter restrictus". J Bacteriol 178:2328-33 (1996) PMID:8636034
